Organism: Clavispora lusitaniae (strain ATCC 42720) (Yeast) (Candida lusitaniae)

Sub-pathway: 3,4-dihydroxybenzoate from 3-dehydroquinate
Step 1 of 2: Catabolic 3-dehydroquinase, gene DQD1, UniProt C4YCH0, EC 4.2.1.10
  3-dehydroquinate = 3-dehydroshikimate + H2O [RHEA:21096]
  Function: Is involved in the catabolism of quinate. Allows the utilization of quinate as carbon source via the beta-ketoadipate pathway.
  Evidence for the pathway: by sequence model

Pathway: 3,4-dihydroxybenzoate biosynthesis (aromatic compound metabolism) in Clavispora lusitaniae (strain ATCC 42720) (Yeast) (Candida lusitaniae).
